An enzyme

The enzyme described above: Transferred to 2.7.13.2
EC 2.7.3.12
Class: Transferases > Transferring phosphorus-containing groups > Phosphotransferases with a nitrogenous group as acceptor

Comment
- Transferred entry: protein-histidine tele-kinase. Now EC 2.7.13.2, protein-histidine tele-kinase

History
- EC 2.7.3.12 created 1989, deleted 2005
